hypothetical protein (PA1860)

Organism: Pseudomonas aeruginosa PAO1
Location: Cytoplasmic
General function: antibiotic biosynthetic process, tetracenomycin C biosynthetic process, methylation
Specific function: methyltransferase activity

Gene Ontology
Function: methyltransferase activity
Process: antibiotic biosynthetic process; tetracenomycin C biosynthetic process; methylation